# alginate degradation locus of Bacteroides eggerthii (PUL0056)

Experimentally studied polysaccharide utilization locus (dbCAN-PUL).
Substrate: alginate
Direction: degradation
Organism: Bacteroides eggerthii
Genome: NZ_DS995511.1, 374866-385955
Loci: BACEGG_RS14715-BACEGG_RS14735
Evidence: sequence homology analysis, NMR, size-exclusion chromatography, clone and expression, recombinant protein expression, enzyme kinetic analysis
PMID: 29795267
CAZyme families: CE20,PL17_2|PL17,PL6|PL6_1
Paper: Ancient acquisition of "alginate utilization loci" by human gut microbiota. 29795267, Sci Rep. 2018 May 23;8(1):8075. doi: 10.1038/s41598-018-26104-1.

In bacteria from the phylum Bacteroidetes, the genes coding for enzymes involved in polysaccharide degradation are often colocalized and coregulated in so-called "polysaccharide utilization loci" (PULs). PULs dedicated to the degradation of marine polysaccharides (e.g. laminaran, ulvan, alginate and porphyran) have been characterized in marine bacteria. Interestingly, the gut microbiome of Japanese individuals acquired, by lateral transfer from marine bacteria, the genes involved in the breakdown of porphyran, the cell wall polysaccharide of the red seaweed used in maki. Sequence similarity analyses predict that the human gut microbiome also encodes enzymes for the degradation of alginate, the main cell wall polysaccharide of brown algae. We undertook the functional characterization of diverse polysaccharide lyases from family PL17, frequently found in marine bacteria as well as those of human gut bacteria. We demonstrate here that this family is polyspecific. Our phylogenetic analysis of family PL17 reveals that all alginate lyases, which have all the same specificity and mode of action, cluster together in a very distinct subfamily. The alginate lyases found in human gut bacteria group together in a single clade which is rooted deeply in the PL17 tree. These enzymes were found in PULs containing PL6 enzymes, which also clustered together in the phylogenetic tree of PL6. Together, biochemical and bioinformatics analyses suggest that acquisition of this system appears ancient and, because only traces of two successful transfers were detected upon inspection of PL6 and PL17 families, the pace of acquisition of marine polysaccharide degradation system is probably very slow.

Genes in order:

BACEGG_RS14715, 1-2271 (-): CAZyme, PL6 + PL6_1
BACEGG_RS14720, 2302-3882 (-): CAZyme, CE20
BACEGG_RS14725, 3888-5345 (-): transporter, TC 8.A.46.1.2
BACEGG_RS14730, 5352-8393 (-): transporter, TC 1.B.14.6.1
BACEGG_RS14735, 8928-11090 (+): CAZyme, PL17_2 + PL17